Organism: Paracoccus denitrificans (strain Pd 1222)

Sub-pathway: heme A from heme O
Step 1 of 1: Heme A synthase, gene ctaA (Pden_3699), UniProt A1B8C2, EC 1.17.99.9
  Fe(II)-heme o + 2 A + H2O => Fe(II)-heme a + 2 AH2 [RHEA:63388]
  Cofactors: heme b
  Location: Cell membrane; Multi-pass membrane protein
  Evidence for the pathway: by sequence model

Pathway: heme A biosynthesis (porphyrin-containing compound metabolism) in Paracoccus denitrificans (strain Pd 1222).
